Organism: Actinobacillus pleuropneumoniae (Haemophilus pleuropneumoniae)

Sub-pathway: 2-hydroxy-3-oxobutyl phosphate from D-ribulose 5-phosphate
Step 1 of 1: Riboflavin biosynthesis protein RibBA, gene ribBA, UniProt P50855, EC 4.1.99.12, 3.5.4.25
  D-ribulose 5-phosphate = (2S)-2-hydroxy-3-oxobutyl phosphate + formate + H(+) [RHEA:18457]
  GTP + 4 H2O = 2,5-diamino-6-hydroxy-4-(5-phosphoribosylamino)-pyrimidine + formate + 2 phosphate + 3 H(+) [RHEA:23704]
  Cofactors: Mg(2+), Mn(2+), Zn(2+)
  Evidence for the pathway: by sequence model

Sub-pathway: 5-amino-6-(D-ribitylamino)uracil from GTP
Step 1 of 4: Riboflavin biosynthesis protein RibBA, gene ribBA, UniProt P50855, EC 4.1.99.12, 3.5.4.25
  D-ribulose 5-phosphate = (2S)-2-hydroxy-3-oxobutyl phosphate + formate + H(+) [RHEA:18457]
  GTP + 4 H2O = 2,5-diamino-6-hydroxy-4-(5-phosphoribosylamino)-pyrimidine + formate + 2 phosphate + 3 H(+) [RHEA:23704]
  Cofactors: Mg(2+), Mn(2+), Zn(2+)
  Evidence for the pathway: by sequence model
Step 2 of 4: Riboflavin biosynthesis protein RibD, gene ribD, UniProt P50853, EC 3.5.4.26, 1.1.1.193
  2,5-diamino-6-hydroxy-4-(5-phosphoribosylamino)-pyrimidine + H2O + H(+) = 5-amino-6-(5-phospho-D-ribosylamino)uracil + NH4(+) [RHEA:21868]
  5-amino-6-(5-phospho-D-ribitylamino)uracil + NADP(+) = 5-amino-6-(5-phospho-D-ribosylamino)uracil + NADPH + H(+) [RHEA:17845]
  Cofactors: Zn(2+)
  Function: Converts 2,5-diamino-6-(ribosylamino)-4(3h)-pyrimidinone 5'-phosphate into 5-amino-6-(ribosylamino)-2,4(1h,3h)-pyrimidinedione 5'-phosphate.
Step 3 of 4: Riboflavin biosynthesis protein RibD, gene ribD, UniProt P50853, EC 3.5.4.26, 1.1.1.193
  2,5-diamino-6-hydroxy-4-(5-phosphoribosylamino)-pyrimidine + H2O + H(+) = 5-amino-6-(5-phospho-D-ribosylamino)uracil + NH4(+) [RHEA:21868]
  5-amino-6-(5-phospho-D-ribitylamino)uracil + NADP(+) = 5-amino-6-(5-phospho-D-ribosylamino)uracil + NADPH + H(+) [RHEA:17845]
  Cofactors: Zn(2+)

Sub-pathway: riboflavin from 2-hydroxy-3-oxobutyl phosphate and 5-amino-6-(D-ribitylamino)uracil
Step 1 of 2: 6,7-dimethyl-8-ribityllumazine synthase, gene ribH, UniProt P50856, EC 2.5.1.78
  (2S)-2-hydroxy-3-oxobutyl phosphate + 5-amino-6-(D-ribitylamino)uracil = 6,7-dimethyl-8-(1-D-ribityl)lumazine + phosphate + 2 H2O + H(+) [RHEA:26152]
  Evidence for the pathway: by sequence model
Step 2 of 2: Riboflavin synthase, gene ribE, UniProt P50854, EC 2.5.1.9
  2 6,7-dimethyl-8-(1-D-ribityl)lumazine + H(+) = 5-amino-6-(D-ribitylamino)uracil + riboflavin [RHEA:20772]

Pathway: riboflavin biosynthesis (cofactor biosynthesis) in Actinobacillus pleuropneumoniae (Haemophilus pleuropneumoniae).
